FBXO3 (F-box protein 3)
Homo sapiens, UbiBrowser, known E3 ligase substrates

E3 family: F-box

Substrates (4):
- SMURF1 (SMAD specific E3 ubiquitin protein ligase 1): F-box protein Fbxo3 targets Smurf1 ubiquitin ligase for ubiquitination and degradation; PMID 25721664
- FBXL12 (F-box and leucine rich repeat protein 12): PMID 24658274
- EP300 (EP300 lysine acetyltransferase): Fbx3 formed SCF(Fbx3) ubiquitin ligase and promoted the degradation of HIPK2 and p300 by the ubiquitin-proteasome pathway; PMID 18809579
- HIPK2 (homeodomain interacting protein kinase 2): Fbx3 formed SCF(Fbx3) ubiquitin ligase and promoted the degradation of HIPK2 and p300 by the ubiquitin-proteasome pathway; PMID 18809579
